MNXR194129: reaction in the MetaNetX namespace

Reaction: 2 Fe(II)-[cytochrome b5] (MNXM1090125) + a (7Z,10Z,13Z,16Z)-docosatetraenoyl derivative (MNXM1133155) + O2 (MNXM735438) = 2 Fe(III)-[cytochrome b5] (MNXM1090126) + a (4Z,7Z,10Z,13Z,16Z)-docosapentaenoyl derivative (MNXM1133158) + 2 H2O (WATER)
Not balanced or not checked.
Compounds:
- Fe(II)-[cytochrome b5] (MNXM1090125; rheaG:10438)
- a (7Z,10Z,13Z,16Z)-docosatetraenoyl derivative (MNXM1133155; chebi:149498), C22H35O*, charge 0, SMILES [*]C(=O)CCCCC/C=C\C/C=C\C/C=C\C/C=C\CCCCC
- O2 (MNXM735438; chebi:15379), O2, charge 0, SMILES O=O
- Fe(III)-[cytochrome b5] (MNXM1090126; rheaG:10439)
- a (4Z,7Z,10Z,13Z,16Z)-docosapentaenoyl derivative (MNXM1133158; chebi:149502), C22H33O*, charge 0, SMILES [*]C(=O)CC/C=C\C/C=C\C/C=C\C/C=C\C/C=C\CCCCC
- H2O (WATER; mnx:WATER), H2O, charge 0, SMILES [H]O[H]

The same reaction in each source database:
- Rhea 63712: a (7Z,10Z,13Z,16Z)-docosatetraenoyl derivative + 2 Fe(II)-[cytochrome b5] + O2 + 2 H(+) = a (4Z,7Z,10Z,13Z,16Z)-docosapentaenoyl derivative + 2 Fe(III)-[cytochrome b5] + 2 H2O
